Tbrg4 (MGI:MGI:1100868)
GO-CAM causal activity model. Organism: Mus musculus.

Other statements:
- Tbrg4 (located in mitochondrion) [high throughput direct assay: PMID 18614015]